13C Metabolic flux analysis in neurons utilizing a model that accounts for hexose phosphate recycling within the pentose phosphate pathway
13C Metabolic flux analysis in neurons utilizing a model that accounts for hexose phosphate recycling within the pentose phosphate pathway. Hoda M. Gebril, et al. Neurochem Int. ;93:26-39. PMC4762749, F1

The reactions were grouped into blocks connected by the shared metabolites and included (J0) glucose transport and phosphorylation, (J1) oxidative pentose phosphate pathway (PPP), (J2a) the ‘upper’ reactions of glycolysis which consume hexose phosphates (HxP; G6P, glucose-6-phosphate; F6P, fructose-6-phosphate) and produce the triose phosphates (TrP; dihydroxyacetone phosphate and glyceraldehyde-3-phosphate), (J2b) the ‘lower’ reactions of glycolysis which consume TrP and produce pyruvate (Pyr), (J3) the non-oxidative PPP which returns pentose phosphates (R5P) to the HxP pool (J3a) and produces TrP (J3b), (J4) lactate production and export, (J5) mitochondrial pyruvate oxidation, (J6) mitochondrial oxidation of glycolytic NADH, (J7) export of mitochondrial malate (Mal) and oxidation by cytoplasmic malic enzyme, (J8) cytoplasmic NADPH oxidation, and (J9) consumption of ribose-5-phosphate by phosphoribosyl pyrophosphate synthase for nucleotide synthesis. The measured fluxes are denoted in red and include J0, J4, and mitochondrial respiration (JRR). In other experiments, neurons were given [1,2-13C2]glucose and the [13C] distribution in lactate was measured (where M, M1, and M2 denote unlabeled lactate, or [13C1], [13C2]lactate, respectively). These data were used in a model that allowed calculation of all remaining fluxes.
